SynGO synapse annotation of Kcnn2
GO-CAM causal activity model. Organism: Mus musculus.
Rationale: Fig.4: "Electron micrographs of the cerebellar cortex showing immunoreactivity for SK2 during postnatal development as detected using a pre-embedding immunogold method." - "At P21, the highest density of SK2 immunoparticles was detected along the extrasynaptic plasma membrane of PC dendritic spines, followed by dendritic shafts (Figures 4K-L; Table Table1).1). At the presynaptic level, immunolabelling for SK2 was identifiable in PF synapses and their terminals (Figures 4M-N; Table Table1).1)." 27/3/2018 Pim - Based on the known transmembrane topology of the protein, the "integral component of ... membrane" term was chosen.. Experimental description: - "OF-1 mice from the day of birth (P0) to adulthood obtained from the Animal H..."

Annotated activities:
1. activity of Kcnn2 [electron microscopy, immunodetection assay: PMID 25565979]
   occurs in: postsynaptic membrane (part of cerebellum) [PMID 25565979]

Gene products: Kcnn2